The Human Simplex Virus-1 gM protein (HSV-gM) Family (TC 9.B.212)

Transporter Classification Database family. Class 9: Incompletely Characterized Transport Systems; subclass 9.B: Putative transport proteins.

Envelope glycoprotein M (gM), of 473 aas and 8 TMSs in a 4 + 4 arrangement, is important for virion assembly and egress. It plays a role in the incorporation of the gH-gL protein complex into the virion membrane. It also directs the glycoprotein N (gN) to the host trans-Golgi network. All of the transmembrane domain is essential for function (Striebinger et al. 2015; Striebinger et al. 2016).